IMP biosynthesis via salvage pathway in Streptococcus pneumoniae serotype 4 (strain ATCC BAA-334 / TIGR4)

Class: Purine metabolism

Sub-pathway: IMP from hypoxanthine
Step 1 of 1: Hypoxanthine-guanine phosphoribosyltransferase, gene hpt (SP_0012), UniProt Q97TC4, EC 2.4.2.8
  hypoxanthine + 5-phospho-alpha-D-ribose 1-diphosphate => IMP + diphosphate [RHEA:17973]
  guanine + 5-phospho-alpha-D-ribose 1-diphosphate => GMP + diphosphate [RHEA:25424]
  Cofactors: Mg(2+)
  Location: Cytoplasm
  Evidence for the pathway: by similarity
